MNXR195726: R03603

Reaction: hydrogenselenide (MNXM1368697) = selenate (MNXM2282)
Not balanced or not checked.

The same reaction in each source database:
- ModelSEED rxn02573 (R03603): Selenium = Selenate
